Organism: Streptococcus pyogenes M1 GAS
Source: RegPrecise 3
Regulator type: RNA regulatory element
Size: 1 genes in 1 operons
Method: comparative genomics reconstruction; positions are relative to the first gene's start codon

Regulated operons:
- serS. Element: TAATAGTCCTAACGG... at -274 (score 67). Genes: serS (SPy1742): Seryl-tRNA synthetase (EC 6.1.1.11).

Regulon: T-box(Ser) regulon
Biological process: Amino acid metabolism
Effector: Ser-tRNA
Regulator family: RF00230
Regulog: T-box(Ser) - Streptococcaceae
